Text mining of the figure suggests these Homo sapiens genes: DNASE1L3, DNASE1, MYD88, IFNG, CD40, DNASE2, HMGB1, 100187907, CGAS, TREX1, BCR

Caption: Cellular and molecular responses to extracellular and intracellular DNA. The schematic shows involvement of extracellular DNases in anti-DNA responses/ SLE pathogenesis and intracellular DNases in interferonopathies. The major molecular pathways of autoantibody and autoinflammatory responses are highlighted in different colors as described below. Yellow: Primary cellular and molecular pathways of anti-DNA Ab production. DNase1L3-deficiency increases availability and uptake of cfDNA (naked DNA, NET-DNA, cell-free chromatin, and microparticle-associated chromatin), along with associated proteins potentially through self-reactive BCRs or through cell-surface TLRs. Internalized self-DNA causes TLR-MyD88 dependent B cell activation, differentiation, IFN production, and presentation of cfDNA-associated peptides to T cells. Blue: T cells help in anti-DNA Ab production. Costimulatory and cognate MHC-TCR interactions between DNA-reactive B and T cells stimulate activation, proliferation, and differentiation of B cells into anti-DNA Ab secreting cells. Purple: Amplification of anti-DNA Abs through myeloid cell help. Anti-DNA antibodies accumulate and form immune complexes with cfDNA which are internalized through Fc-receptors on myeloid cells i.e., DCs, pDCs, macrophages, further inducing IFN production through TLR-MyD88 pathway. Myeloid cells also present self-antigen to T cells further amplifying the B-T cell interaction loop and anti-DNA Ab production. Red: Undigested DNA promotes IC formation and deposition in target organs. DNase1 expressed in kidneys digests locally produced apoptotic cell-derived DNA. IC-formation is enhanced in the presence of extracellular DNA. ICs deposit in kidneys causing immune complex-mediated tissue damage. Green: DNases and signaling pathways regulating interferonopathies. DNase2 cleaves endocytosed apoptotic cell-derived DNA while TREX1 cleaves cytosolic DNA. Absence of DNase2 and TREX1 trigger activation of cGAS-STING pathway causing IFN production leading to interferonopathies. DNase2 and TREX1 do not directly contribute to anti-DNA antibody production.
Paper: Self-DNA at the Epicenter of SLE: Immunogenic Forms, Regulation, and Effects. Chetna Soni, et al. Front Immunol. 2019;10:1601. PMC6637313, F1
Pathway figure: Cellular and molecular responses to extracellular and intracellular DNA
